Caption: Overview of natural and engineered metabolic pathways for the production of mixed acids (succinate, acetate and lactate) from diverse carbon substrates (xylose, arabinose, glucose, benzoic acid, cinnamic acid, vanillic acid, p-coumaric acid) in C. glutamicum. Assimilation of xylose to be facilitated by XylA (xylose isomerase) and XylB (xylulose kinase) denoted by pink in the figure and assimilation of arabinose facilitated by AraA (arabinose isomerase), AraB (ribolokinase) and AraD (ribulose 5-phosphate 4-epimerase) denoted by purple. Abbreviations in arabinose and xylose assimilation Rib5P (ribulose 5-phosphate), Xyl5P (D-xylulose 5-phosphate), G6P (glucose 6-phosphate), F6P (fructose 6-phosphate), 3PG (3-phosphoglycerate). Succinate is synthesized through the reductive branch of TCA cycle from pyruvate or PEP (phosphoenolpyruvate) under anaerobic conditions (; ). Acetate is synthesized from acetyl-CoA and L-lactate is synthesized via pyruvate. Aromatic catabolic pathway represented by red arrows. Anaplerotic pathways denoted by dotted lines.
Paper: Corynebacterium glutamicum as an Efficient Omnivorous Microbial Host for the Bioconversion of Lignocellulosic Biomass. Apurv Mhatre, et al. Front Bioeng Biotechnol. 2022;10:827386. PMC9011048, F2
Pathway figure: Corynebacterium glutamicum as an Efficient Omnivorous Microbial Host for the Bioconversion of Lignocellulosic Biomass
